Galactomannan
KEGG glycan G10130
Also called: (Gal)1 (Man)4

Properties:
* Mass: 828.7
* Composition: (Gal)1 (Man)4
